Organism: Homo sapiens

Receptors in cell-cell communication lists:
- ADAM23 (Disintegrin and metalloproteinase domain-containing protein 23): listed by ConnectomeDB2025, LIANA consensus, NicheNet v2, connectomeDB2020; secreted ligand; inferred from the human pair; PMID 22405860, 20220021, 38194969
- ADAM22 (Disintegrin and metalloproteinase domain-containing protein 22): listed by ConnectomeDB2025, LIANA consensus, connectomeDB2020; secreted ligand; inferred from the human pair; PMID 20220021
- STX1A (Syntaxin-1A): listed by LIANA consensus, NicheNet v2, connectomeDB2020; secreted ligand; PMID 18760330
- FLOT1 (Flotillin-1): listed by LIANA consensus, connectomeDB2020; secreted ligand; PMID 20461023

Ligand: LGI3
Protein name: Leucine-rich repeat LGI family member 3